Regulon: Rv0273c regulon
Species: Mycobacterium tuberculosis H37Rv
Database: CoryneRegNet 7
Regulator gene: transcriptional regulator

Activated targets (2):
Operon starting at Rv0272c
  - Rv0273c, transcriptional regulator: site CTGGTGATGTCG, experimental (Minch et al. 2015), PMID 25581030
- Rv0029, hypothetical protein: site CCGTTGAAGTGCTAG, experimental (Minch et al. 2015), PMID 25581030

Repressed targets (2):
- Rv0274, hypothetical protein: site CGCGCACTACCAGATCGAT, experimental (Minch et al. 2015), PMID 25581030
Operon starting at Rv3755c
  - proX (Rv3759c), glycine betaine/carnitine/choline/L-proline ABC transporter substrate-binding lipoprotein ProX: site GGTTGATCACCACGTCGA, experimental (Minch et al. 2015), PMID 25581030
